One subsystem of OptFlux repository model iCAC490, a genome-scale metabolic model of Clostridium acetobutylicum ATCC 824: 1 reaction and 1 gene.

- ATP + (R)-1-Aminopropan-2-ol + Adenosyl cobyrinate hexaamide <-> ADP + Orthophosphate + 0.45 H+ + Adenosyl cobinamide in the cytoplasm. adenosylcobyric acid:(R)-1-aminopropan-2-ol ligase (ADP-forming) (EC 6.3.1.10), encoded by CAC0582.

Subsystem: porphyrin and chlorophyll metabolism